Reaction: alpha-L-fucose + XLLG xyloglucan oligosaccharide = XLFG xyloglucan oligosaccharide + H2O
Mass and charge balanced.

The same reaction in each source database:
- MetaCyc: XLFG xyloglucan oligosaccharide + H2O => XLLG xyloglucan oligosaccharide + L-fucopyranose
- ModelSEED: H2O + XLFG xyloglucan oligosaccharide = L-Fucose + XLLG xyloglucan oligosaccharide

Names: alpha-L-fucosidase
EC numbers: 3.2.1.51 (alpha-L-fucosidase)
Source identifiers: MetaCyc RXN-19379, ModelSEED rxn43462
MetaNetX MNXR185168
